Organism: Homo sapiens

Steps:

(1) Defective OPN1SW does not bind 11cRAL
Failed reaction: it does not take place, and no products form. Normal inputs: 11cRAL [cytosol] + OPN1SW mutants [photoreceptor disc membrane]
Normal human colour vision is trichromatic, based on 3 types of cones that are maximally sensitive to light at approximately 420 nm (blue cones), 530 nm (green cones), and 560 nm (red cones). Neural circuits compare light absorbed by these 3 cone types to perceive those primary colours and combinations of them. Colour vision deficiencies result from genetic mutations that affect the expression of the full complement of cone photoreceptors and are classified by severity of deficiency.
Anomolous trichromacy is the mildest form. Although affected individuals express all three cones, the way the cones process the primary colours is aberrant so discriminating various colours is difficult. Anomolous trichromacy is subdivided into protanomaly (affects red cones), deuteranomaly (affects green cones) and tritanomaly (affects blue cones). Dichromacy is the next severest colour vision deficiency. Dichromats have reduced colour vision based on the use of only 2 types of cone photoreceptors. Dichromacy is subdivided into protanopia (no functional red cones), deuteranopia (no functional green cones) and tritanopia (no functional blue cones). Monochromacy is the severest form of colour vision deficiency in which colour discrimination is absent due to dysfunctional or non-functional cones. All vision is therefore mediated by rods which otherwise usually function only in night conditions (see reviews Deeb 2005, Simunovic 2010).
Tritan (blue-yellow, blue colourblindness, tritanopia; MIM:190900) deficiencies are rare (1 in 500) (Went & Pronk 1985) compared to those involving green- and red-cone deficiencies. The first report of tritan defects was in 1952 (Wright 1952). Tritan deficiencies are inherited as autosomal dominant traits (Kalmus 1955) and are a result of missense mutations in the blue-cone photopigment gene OPN1SW, leading to amino-acid substitutions in the protein sequence. Tritan defects are characterized by a selective deficiency of blue spectral sensitivity (Weitz et al. 1992). Three amino-acid substitutions which cause deficiency or loss (or both) of blue-sensitive cone photoreceptors are Gly79Arg, Ser214Pro (Weitz et al. 1992) and Pro264Ser (Weitz et al. 1992b).
Where:
  11cRAL = 11-cis-retinal
  OPN1SW mutants = any of OPN1SW G79R, OPN1SW P264S, OPN1SW S214P
PMID: 1386496, 15811001, 3872255, 19927164, 14946611, 1531728, 13249225

Members (1): OPN1SW

These steps make up the pathway: Defective visual phototransduction due to OPN1SW loss of function
Reactome R-HSA-9918443

Parent pathway: Retinoid cycle disease events

Normal human colour vision is trichromatic, based on 3 types of cones that are maximally sensitive to light at approximately 420 nm (blue cones), 530 nm (green cones), and 560 nm (red cones). Neural circuits compare light absorbed by these 3 cone types to perceive those primary colours and combinations of them. Colour vision deficiencies result from genetic mutations that affect the expression of the full complement of cone photoreceptors and are classified by severity of deficiency (see reviews Deeb 2005, Simunovic 2010).
Tritan (blue-yellow, blue colourblindness, tritanopia; MIM:190900) deficiencies are rare (1 in 500) (Went & Pronk 1985) compared to those involving green- and red-cone deficiencies. The first report of tritan defects was in 1952 (Wright 1952). Tritan deficiencies are inherited as autosomal dominant traits (Kalmus 1955) and are a result of missense mutations in the blue-cone photopigment gene OPN1SW, leading to amino-acid substitutions in the protein sequence. Tritan defects are characterized by a selective deficiency of blue spectral sensitivity (Weitz et al. 1992).
PMID: 15811001, 3872255, 19927164, 14946611, 1531728, 13249225